Pathway figure: Fucoidan (Undaria pinnatifida)/Polydopamine Composite-Modified Surface Promotes Osteogenic Potential of Periodontal Ligament Stem Cells
Paper: Fucoidan (Undaria pinnatifida)/Polydopamine Composite-Modified Surface Promotes Osteogenic Potential of Periodontal Ligament Stem Cells. Kyu Hwan Kwack, et al. Mar Drugs. 2022 Mar;20(3):181. PMC8953107, F6
Text mining of the figure suggests these Homo sapiens genes: PIK3C3, PTEN, PI3

Caption: KEGG pathway analysis: phosphatidylinositol signaling system.
